Organism: Homo sapiens
Source: HGNC, mainclass

Members (5):
NFAT5, NFATC1, NFATC2, NFATC3, NFATC4

Category: Nuclear factors of activated T-cells